C1b-C1x:O2b+*-*+C1z:C2b-C2x; C1b-C2x:*-*:C1b+C2b-C1x+C2x; C2c-C1z:*-C1x:C1a+C1a+C2b-C1a+C1a+C2x
KEGG reaction class RC02180 (atom-type changes at the reaction centre, the different atoms and the matched atoms)

[Substrate-product pairs]
trans,trans-Farnesyl diphosphate / Humulene

[Reactions]
trans,trans-Farnesyl diphosphate <=> Humulene + Diphosphate (R08373)
